DTTP biosynthesis in Escherichia coli O8 (strain IAI1)

Class: Pyrimidine metabolism

Member: Thymidylate synthase, gene thyA (ECIAI1_2935), UniProt B7LY83, EC 2.1.1.45
  dUMP + (6R)-5,10-methylene-5,6,7,8-tetrahydrofolate = 7,8-dihydrofolate + dTMP [RHEA:12104]
  Location: Cytoplasm
  Evidence for the pathway: by sequence model
